Text mining of the figure suggests these Homo sapiens genes: ALAD, AIP, HMBS, MB, PPOX

Caption: The first step in heme synthesis is the synthesis of δ-aminolevulinic acid (ALA) from succinyl coenzyme A and glycine. ALA is then metabolized to porphobilinogen (PBG) by ALA dehydratase (ALAD). Mutations in ALAD cause ALA dehydratase deficiency porphyria (ADP), an exceptionally rare condition. PBG is then converted to hydroxymethylbilane (HMB) by HMB synthase (HMBS). Mutations in HMBS cause acute intermittent porphyria (AIP), the most common acute hepatic porphyria. Note that HMBS is also known as PBG deaminase. ALA and PBG accumulate during acute attacks of AIP. The other acute hepatic porphyrias are hereditary coproporphyria (HCP), which is caused by mutations in CPOX (CPG oxidase, the enzyme that catalyzes the formation of PPG IX from CPG III), and variegate porphyria (VP), which is caused by mutations in PPOX (PPG oxidase, the enzyme that catalyzes the formation of PP IX from PPG IX). Mutations in the other enzymes that are part of the heme synthetic pathway cause erythropoietic porphyrias and are not represented here. Note that heme acts as a direct negative feedback on the formation of ALA. CPG = coproporphyrinogen; PP = protoporphyrin; PPG = protoporphyrinogen; UPG = uroporphyrinogen.
Paper: Clinical Reasoning: A 20-year-old woman with rapidly progressive weakness. Sabrina Paganoni, et al. Neurology. 2014 Jun 10;82(23):e200-e204. PMC4118498, F1
Pathway figure: Clinical Reasoning: A 20-year-old woman with rapidly progressive weakness
